Thermodynamics of the reactions of [acyl-carrier-protein] S-acetyltransferase (EC 2.3.1.38), NIST TECRDB

acetyl-CoA(aq) + acyl-carrier protein(aq) = CoA(aq) + acetyl-[acyl-carrier protein](aq)
  Williamson I.P.; Wakil S.J.; J. Biol. Chem.; 241 2326 (1966). Method: chromatography and radioactivity. Buffer: potassium phosphate (0.1 mol dm-3).
  - K' 2.09, T 311.15 K, pH 6.5, rating B